MNXR204879: reaction in the MetaNetX namespace

Reaction: cis-tetradec-7-enoyl-[acyl-carrier protein] (n-C14:1) + sn-glycerol 3-phosphate = acyl carrier protein + 1-(7Z-tetradecenoyl)-sn-glycero-3-phosphate(2-)
Not balanced or not checked.
Compounds:
- cis-tetradec-7-enoyl-[acyl-carrier protein] (n-C14:1) (MNXM1560991; vmhM:tdeACP), C14H25OS*, charge 0, SMILES [*]SC(=O)CCCCCCC/C=C/CCCC
- sn-glycerol 3-phosphate (MNXM66; chebi:57597), C3H7O6P, charge -2, SMILES O=P([O-])([O-])OC[C@H](O)CO
- acyl carrier protein (MNXM1563620; vmhM:ACP), H4S*, charge 0, SMILES [H]S[*]([H])([H])[H]
- 1-(7Z-tetradecenoyl)-sn-glycero-3-phosphate(2-) (MNXM91053; chebi:234301), C17H31O7P, charge -2, SMILES CCCCCC/C=C\CCCCCC(=O)OC[C@@H](O)COP(=O)([O-])[O-]

The same reaction in each source database:
- VMH G3PAT141: cis-tetradec-7-enoyl-[acyl-carrier protein] (n-C14:1) + Glycerol 3-phosphate => acyl carrier protein + 1-tetradec-7-enoyl-sn-glycerol 3-phosphate
